Pathway figure: Identification of microRNAs and gene regulatory networks in cleft lip common in humans and mice
Paper: Identification of microRNAs and gene regulatory networks in cleft lip common in humans and mice. Hiroki Yoshioka, et al. Hum Mol Genet. 2021 Oct 1;30(19):1881-1893. PMC8444451, F4
Automatic matches of the figure's words to Homo sapiens gene names (unchecked): DVL2, GLI2, MIR300, SP8, FOXP2, TP63, RARA, FOXE1, E2F1, ESRRG, FZD6, APAF1, RUNX2, FOXG1, FOXD3, AXIN2, WNT3A, SHH, ZEB1
Automatic matches of the figure's words to Mus musculus gene names (unchecked): Dvl2, Gli2, Sp8, Foxp2, Rara, Foxe1, E2f1, Esrrg, Fzd6, Apaf1, Mir497, Runx2, Foxg1, Foxd3, Axin2, Wnt3a, Shh, Zeb1, Mir493, Mir129

Caption: miRNA–TF–non-TF target gene regulatory subnetwork in humans and mice. (A) Network consisting of miRNA–TF–non-TF target gene motifs related to the Wnt signaling pathway. (B) Extracted network modules from the miRNA–TF–non-TF target gene network in humans. (C) Network consisting of miRNA–TF–non-TF target gene motifs related to the Hedgehog signaling pathway. (D) Extracted network modules from the miRNA–TF–non-TF target gene network in mice.
